SynGO synapse annotation of Rps28
Organism: Mus musculus
Type: Gene Ontology causal activity model
Rationale: 18/5/2018 Pim rule: NAS_CPLX_1 rationale: Ribosomes are present in the axonal compartment (Fig.1, RL22 used as marker protein using the RiboTag mouse line; electron and fluorescence microscopy) and protein translation is shown to occur in this compartment (PMID:27321671). RS28 is a generally accepted constituent of the ribosome. No functions of RS28 are known independent from the ribosomal complex. Inference to term "translation (GO:0006412)" occurs_in "presynapse (GO:0098793)" is trivial. C_ref CC: SynGO ID #1681 ("presynaptic ribosome") P_inf CC: SynGO ID #3213 P_inf CC additional: - Bayes et al.(2012), PMID:23071613, TableS1, prep:psd - Distler et al.(2014), PMID:25211037, Table S1, prep:synapse Complex membership: RS28 protein is a fixed member of the 40S ribosomal subunit complex. - Shown in crystal structure (PMID:28138070, see Fig.1, name: es28) - GO annotations to "structural constituent of ribosome (GO:0003735)" (ISO and IEA). Experimental description: "In-depth protein profiling of the postsynaptic density from mouse hippocampus using data-independent acquisition proteomics."
Gene products: Rps28

Annotated activities:
1. activity of Rps28 [author statement without traceable support: PMID 25211037]
   part of: translation at presynapse [PMID 25211037]